MNXR144027: RXN-4730.c

Reaction: N-benzyladenine + UDP-alpha-D-glucose = UDP + N-benzyl-9-(alpha-D-glucosyl)adenine + H(+)
Mass and charge balanced.
Compounds:
- N-benzyladenine (MNXM1101859; chebi:29022), C12H11N5, charge 0, SMILES C1=CC=C(CNC2=NC=NC3=C2N=CN3)C=C1
- UDP-alpha-D-glucose (MNXM1364019; chebi:58885), C15H22N2O17P2, charge -2, SMILES O=C1C=CN([C@@H]2O[C@H](COP(=O)([O-])OP(=O)([O-])O[C@H]3O[C@H](CO)[C@@H](O)[C@H](O)[C@H]3O)[C@@H](O)[C@H]2O)C(=O)N1
- UDP (MNXM1102128; chebi:58223), C9H11N2O12P2, charge -3, SMILES O=C1C=CN([C@@H]2O[C@H](COP(=O)([O-])OP(=O)([O-])[O-])[C@@H](O)[C@H]2O)C(=O)N1
- N-benzyl-9-(alpha-D-glucosyl)adenine (MNXM16250; chebi:72604), C18H21N5O5, charge 0, SMILES OC[C@H]1O[C@H](N2C=NC3=C2N=CN=C3NCC2=CC=CC=C2)[C@H](O)[C@@H](O)[C@@H]1O
- H(+) (MNXM1; mnx:PROTON), H, charge 1, SMILES [H+]
EC numbers: 2.4.1; 2.4.1.-

The same reaction in each source database:
- MetaCyc RXN-4730: UDP-alpha-D-glucose + benzyladenine => H+ + benzyladenine-9-N-glucoside + UDP
- ModelSEED rxn23992 (RXN-4730.c): N-Benzyladenine + UDP-GLUCOSE = UDP + benzyladenine-9-N-glucoside
- ModelSEED rxn23993 (RXN-4730.c.metaexp.CPD-12575): UDP-glucose + N-Benzyladenine = UDP + benzyladenine-9-N-glucoside
